EC 4.2.3.55: (S)-beta-bisabolene synthase

Reaction catalysed:
- (2E,6E)-farnesyl diphosphate = (S)-beta-bisabolene + diphosphate
Comments:
- The synthesis of (S)-beta-macrocarpene from (2E,6E)-farnesyl diphosphate proceeds in two steps.
- The first step is the cyclization to (S)-beta-bisabolene.
- The second step is the isomerization to (S)-beta-macrocarpene (cf. EC 5.5.1.17, (S)-beta-macrocarpene synthase).
Class: Lyases (EC 4.-.-.-) > Carbon-oxygen lyases (EC 4.2.-.-) > Acting on phosphates (EC 4.2.3.-)
Rhea reactions: (2E,6E)-farnesyl diphosphate = (S)-beta-bisabolene + diphosphate (RHEA:28266)
Cofactors recorded on its proteins: Mg(2+) (8), Mn(2+) (8)
Pathways recorded on its proteins:
- Secondary metabolite biosynthesis; terpenoid biosynthesis (7)

Swiss-Prot proteins (8 in 4 organisms):
- Arabidopsis thaliana (Mouse-ear cress): BS (Q4KSH9)
- Hedychium coronarium (White butterfly ginger-lily): TPS8 (U5PZT6)
- Zea mays (Maize): TPS10 (Q2NM15), TPS11 (Q1EG72), TPS4 (Q6JD73), TPS5A (Q6JD70), TPS6 (Q5GJ60)
- Zingiber officinale (Ginger) (Amomum zingiber): TPS1 (D2YZP9)
